epinastine
Homo sapiens, Comparative Toxicogenomics Database, MeSH C053090

Epinastine results in decreased expression of mRNA:
- IL13, IL5, IL6 (PMID 16534218)

Epinastine results in decreased expression of protein:
- IL13, IL5, IL6 (PMID 16534218)

Epinastine results in decreased activity of protein:
- KCNH2 (PMID 28551711)

Interactions in context:
- epinastine inhibits the reaction [IL4 results in decreased expression of IFNG] (PMID 16534218)
- epinastine inhibits the reaction [SLC22A2 protein results in increased uptake of 4-(4-dimethylaminostyryl)-1-methylpyridinium] (PMID 21599003)

Effects on cell and tissue processes:
- epinastine inhibits the reaction [Antigens, Dermatophagoides results in increased histamine secretion mediated by immunoglobulin], in Leukocytes (PMID 7893266)
- epinastine inhibits the reaction [Histamine results in increased inositol phosphate biosynthetic process], in HeLa Cells (PMID 23333628)
